Possible Homo sapiens genes, matched automatically to the figure's text: TXNIP, OGA, CDC42, PCNA, BAX

Caption: Proposed model for effects of dysregulated O-GlcNAcylation on GC function. Frutose-6-p, fructose-6-phosphate; HBP, hexosamine biosynthetic pathway; O-GlcNAc, O-linked β-N-acetylglucosamine; OGT, O-GlcNAc transferase; OGA, O-GlcNAcase; UDP-GlcNAc, uridine-5′-diphosphate N-acetylglucosamine; BADGP, benzyl-2-acetamido-2-deoxy-α-D-galactopyranoside; PUGNAc, O-(2-acetamido-2-deoxy--gluco-pyranosylidene); TXNIP, thioredoxin-interacting protein; TCA cycle, tricarboxylic acid cycle; MMP, mitochondrial membrane potential. Created with BioRender.com, accessed on 11 May 2022.
Paper: Disruption of O-GlcNAcylation Homeostasis Induced Ovarian Granulosa Cell Injury in Bovine. Teng-Fei Wang, et al. Int J Mol Sci. 2022 Jul;23(14):7815. PMC9324263, F7
Pathway figure: Disruption of O-GlcNAcylation Homeostasis Induced Ovarian Granulosa Cell Injury in Bovine
